Organism: Homo sapiens
Source: miRTarBase
Content: experimentally tested microRNA to target interactions; genes are those of the organism named

Weak evidence from HITS-CLIP, PMID 19536157 (2):
GBP4, FEM1A

Weak evidence from HITS-CLIP, PMID 23313552 (1):
- CCDC77 (coiled-coil domain containing 77)

Weak evidence from HITS-CLIP, PMID 27418678 (2):
TRIM38, RAB21

Weak evidence from HITS-CLIP, PMID 28735896 (6):
- ANXA6 (annexin A6)
- APOM (apolipoprotein M)
- HSF2 (heat shock transcription factor 2)
- MMP17 (matrix metallopeptidase 17)
- PTPRT (protein tyrosine phosphatase receptor type T)
- THRB (thyroid hormone receptor beta)

Weak evidence from PAR-CLIP, PMID 20371350 (4):
IFT140 MORF4L1 MIDN OTUD7B

Weak evidence from PAR-CLIP, PMID 21572407 (2):
- TMEM167A (transmembrane protein 167A)
- MRE11 (MRE11 double strand break repair nuclease)

Weak evidence from PAR-CLIP, PMID 22012620 (1):
MSI2

Weak evidence from PAR-CLIP, PMID 23446348 (2):
- MAPK1IP1L (mitogen-activated protein kinase 1 interacting protein 1 like)
- ARHGAP42 (Rho GTPase activating protein 42)

Weak evidence from PAR-CLIP, PMID 23592263 (7):
MSN MAP3K2 FNDC3B KIF21B PDRG1 SUPT16H CCND1

Weak evidence from PAR-CLIP, PMID 23708386 (1):
- ZNF662 (zinc finger protein 662)

Weak evidence from PAR-CLIP, PMID 24398324 (3):
PSMD7 SEMA4C TXNIP

Weak evidence from PAR-CLIP, PMID 26701625 (11):
TMEM41B, MTMR10, CDKN1A, MICOS10-NBL1, ISY1-RAB43, NPR1, NBL1, RAB43, GPAT4, HS6ST1, R3HDM4

Weak evidence from PAR-CLIP, PMID 27292025 (8):
- TXNL4B (thioredoxin like 4B)
- HSD17B13 (hydroxysteroid 17-beta dehydrogenase 13)
- TGS1 (trimethylguanosine synthase 1)
- GTF3C4 (general transcription factor IIIC subunit 4)
- CDC34 (cell division cycle 34, ubiquitin conjugating enzyme)
- FDXACB1 (ferredoxin-fold anticodon binding domain containing 1)
- GGCX (gamma-glutamyl carboxylase)
- IGSF8 (immunoglobulin superfamily member 8)

microRNA: hsa-miR-4633-3p
